# SCF(TIR1) ubiquitin ligase complex, variant CUL2-RBX1B-ASK10
Organism: Arabidopsis thaliana
Complex Portal accession: CPX-1587
Also called: CRL1 complex; Cullin-RING Ligase 1 complex; Cullin-RING ubiquitin Ligase 1 complex; Cullin-Really Interesting New Gene E3 Ligase 1; Cullin-RING E3 ubiquitin ligase 1; SCF-TIR1 ubiquitin-ligase complex
Assembly: Heterotetramer

SCF-TIR1 is a member of the SCF (Skp1-Cullin-F-box) E3 ubiquitin ligase family, which catalyse the last step of ubiquitination cascade, promoting transfer of ubiquitin from an E2 enzyme to form a covalent bond with a substrate lysine. It perceives auxin signal and degrades Aux/IAA transcription repressors.

Properties: CUL2 is elongated and functions as a scaffold in the complex. ASK10 binds to the N-terminal region of CUL2 and acts as an adapter recruiting the F-box protein TIR1 which binds to indole-3-acetic acid (IAA) and the substrate, Aux/IAA transcription repressors. RBX1B binds to the C-terminal cullin-homology domain of CUL2 and recruits E2 enzyme. The leucine-rich repeat domain of TIR1 contains an inositol hexakisphosphate co-factor and recognizes auxin and the Aux/IAA polypeptide substrate through a single surface pocket. Anchored to the base of the TIR1 pocket, auxin binds to a partially promiscuous site. Docked on top of auxin, the Aux/IAA substrate peptide occupies the rest of the TIR1 pocket and completely encloses the hormone-binding site. By filling in a hydrophobic cavity at the protein interface, auxin enhances the TIR1-substrate interactions by acting as a molecular glue.

Gene Ontology: response to auxin (GO:0009733); SCF ubiquitin ligase complex (GO:0019005); auxin-activated signaling pathway (GO:0009734)

Components:
myo-inositol hexakisphosphate (CHEBI:17401), 1 copy
zinc(2+) (CHEBI:29105), 3 copies
TIR1 (Protein TRANSPORT INHIBITOR RESPONSE 1, UniProt Q570C0), 1 copy
ASK10 (SKP1-like protein 10, UniProt Q9LSX8), 1 copy
RBX1B (RING-box protein 1b, UniProt Q9M2B0), 1 copy
CUL2 (Cullin-2, UniProt Q9SRZ0), 1 copy

Ligands: indole-3-acetic acid (IAA) (CHEBI:16411)
EC: 2.3.2.27
Evidence: biological system reconstruction evidence based on inference from background scientific knowledge used in manual assertion (ECO:0005547)
References: PMID 21554755, PMID 17410169